MNXR167304: reaction in the MetaNetX namespace

Reaction: (9Z)-octadecenoyl-CoA + 1-(9Z-octadecenoyl)-sn-glycero-3-phospho-L-serine = 1,2-di-(9Z)-octadecenoyl-sn-glycero-3-phospho-L-serine + CoA
Mass and charge balanced.
Compounds:
- (9Z)-octadecenoyl-CoA (MNXM1364155; chebi:57387), C39H64N7O17P3S, charge -4, SMILES CCCCCCCC/C=C\CCCCCCCC(=O)SCCNC(=O)CCNC(=O)[C@H](O)C(C)(C)COP(=O)([O-])OP(=O)([O-])OC[C@H]1O[C@@H](N2C=NC3=C2N=CN=C3N)[C@H](O)[C@@H]1OP(=O)([O-])[O-]
- 1-(9Z-octadecenoyl)-sn-glycero-3-phospho-L-serine (MNXM32944; chebi:74617), C24H45NO9P, charge -1, SMILES CCCCCCCC/C=C\CCCCCCCC(=O)OC[C@@H](O)COP(=O)([O-])OC[C@H]([NH3+])C(=O)[O-]
- 1,2-di-(9Z)-octadecenoyl-sn-glycero-3-phospho-L-serine (MNXM32173; chebi:74905), C42H77NO10P, charge -1, SMILES CCCCCCCC/C=C\CCCCCCCC(=O)OC[C@H](COP(=O)([O-])OC[C@H]([NH3+])C(=O)[O-])OC(=O)CCCCCCC/C=C\CCCCCCCC
- CoA (MNXM727276; chebi:57287), C21H32N7O16P3S, charge -4, SMILES CC(C)(COP(=O)([O-])OP(=O)([O-])OC[C@H]1O[C@@H](N2C=NC3=C2N=CN=C3N)[C@H](O)[C@@H]1OP(=O)([O-])[O-])[C@@H](O)C(=O)NCCC(=O)NCCS

The same reaction in each source database:
- Rhea 37407: 1-(9Z-octadecenoyl)-sn-glycero-3-phospho-L-serine + (9Z)-octadecenoyl-CoA = 1,2-di-(9Z)-octadecenoyl-sn-glycero-3-phospho-L-serine + CoA
